Pathway figure: Proposed biosynthetic pathway for montanine-type, according to Jin
Paper: Chemical and Biological Aspects of Montanine-Type Alkaloids Isolated from Plants of the Amaryllidaceae Family. Darja Koutová, et al. Molecules. 2020 May;25(10):2337. PMC7288066, F3

Caption: Proposed biosynthetic pathway for montanine-type, according to Jin [].
